CD74
Class: protein
Family: CD molecules
Genes: human CD74; mouse Cd74; rat Cd74

Ligands:
- milatuzumab (antibody, binding; pKd 9.3; human; PMID 16033844)